Organism: Escherichia coli K-12 MG1655

## Pathways
phospholipid biosynthesis CL(16:0/16:0/16:1(9Z)/18:1(9Z)) (PW001268); phospholipid biosynthesis CL(16:0/16:0/16:1(9Z)/19:0cycv8c) (PW001269); phospholipid biosynthesis CL(16:0/16:0/17:0cycw7c/14:0) (PW001270); phospholipid biosynthesis CL(16:0/16:0/17:0cycw7c/15:0cyclo) (PW001271); phospholipid biosynthesis CL(16:0/16:0/17:0cycw7c/16:0) (PW001272); phospholipid biosynthesis CL(16:0/16:0/17:0cycw7c/16:1(9Z)) (PW001273); phospholipid biosynthesis CL(16:0/16:0/17:0cycw7c/17:0cycw7c) (PW001274); phospholipid biosynthesis CL(16:0/16:0/17:0cycw7c/18:1(9Z)) (PW001277); phospholipid biosynthesis CL(16:0/16:0/17:0cycw7c/19:0cycv8c) (PW001278); phospholipid biosynthesis CL(16:0/16:0/18:1(9Z)/14:0) (PW001266); phospholipid biosynthesis CL(16:0/16:0/18:1(9Z)/15:0cyclo) (PW001279); phospholipid biosynthesis CL(16:0/16:0/18:1(9Z)/16:0) (PW001280); phospholipid biosynthesis CL(16:0/16:0/18:1(9Z)/16:1(9Z)) (PW001281); phospholipid biosynthesis CL(16:0/16:0/18:1(9Z)/17:0cycw7c) (PW001282); phospholipid biosynthesis CL(16:0/16:0/18:1(9Z)/18:1(9Z)) (PW001283); phospholipid biosynthesis CL(16:0/16:0/18:1(9Z)/19:0cycv8c) (PW001284); phospholipid biosynthesis CL(16:0/16:0/19:0cycv8c/14:0) (PW001285); phospholipid biosynthesis CL(16:0/16:0/19:0cycv8c/15:0cyclo) (PW001286); phospholipid biosynthesis CL(16:0/16:0/19:0cycv8c/16:0) (PW001287); phospholipid biosynthesis CL(16:0/16:0/19:0cycv8c/16:1(9Z)) (PW001288); phospholipid biosynthesis CL(16:0/16:0/19:0cycv8c/17:0cycw7c) (PW001289); phospholipid biosynthesis CL(16:0/16:0/19:0cycv8c/18:1(9Z)) (PW001290); phospholipid biosynthesis CL(16:0/16:1(9Z)/14:0/14:0) (PW001293); phospholipid biosynthesis CL(16:0/16:1(9Z)/14:0/16:0) (PW001294); phospholipid biosynthesis CL(16:0/16:1(9Z)/14:0/16:1(9Z)) (PW001295); phospholipid biosynthesis CL(16:0/16:1(9Z)/16:0/14:0) (PW001296); phospholipid biosynthesis CL(16:0/16:1(9Z)/16:0/16:1(9Z)) (PW001297); phospholipid biosynthesis CL(16:0/16:1(9Z)/16:0/17:0cycw7c) (PW001303); phospholipid biosynthesis CL(16:0/16:1(9Z)/16:0/18:1(9Z)) (PW001305); phospholipid biosynthesis CL(16:0/16:1(9Z)/16:0/19:0cycv8c) (PW001306); phospholipid biosynthesis CL(16:0/16:1(9Z)/16:1(9Z)/14:0) (PW001307); phospholipid biosynthesis CL(16:0/16:1(9Z)/16:1(9Z)/16:0) (PW001308); phospholipid biosynthesis CL(16:0/16:1(9Z)/16:1(9Z)/16:1(9Z)) (PW001311); phospholipid biosynthesis CL(16:0/16:1(9Z)/16:1(9Z)/17:0cycw7c) (PW001312); phospholipid biosynthesis CL(16:0/16:1(9Z)/16:1(9Z)/18:1(9Z)) (PW001313); phospholipid biosynthesis CL(16:0/16:1(9Z)/17:0cycw7c/16:0) (PW001315); phospholipid biosynthesis CL(16:0/16:1(9Z)/17:0cycw7c/16:1(9Z)) (PW001325); phospholipid biosynthesis CL(16:0/16:1(9Z)/17:0cycw7c/17:0cycw7c) (PW001327); phospholipid biosynthesis CL(16:0/16:1(9Z)/18:1(9Z)/16:0) (PW001328); phospholipid biosynthesis CL(16:0/16:1(9Z)/18:1(9Z)/16:1(9Z)) (PW001329); phospholipid biosynthesis CL(16:0/16:1(9Z)/18:1(9Z)/18:1(9Z)) (PW001330); phospholipid biosynthesis CL(16:0/16:1(9Z)/19:0cycv8c/16:0) (PW001335); phospholipid biosynthesis CL(16:0/16:1(9Z)/19:0cycv8c/16:1(9Z)) (PW001336); phospholipid biosynthesis CL(16:0/17:0cycw7c/14:0/16:0) (PW001338); phospholipid biosynthesis CL(16:0/17:0cycw7c/14:0/17:0cycw7c) (PW001339); phospholipid biosynthesis CL(16:0/17:0cycw7c/16:0/14:0) (PW001342); phospholipid biosynthesis CL(16:0/17:0cycw7c/16:0/17:0cycw7c) (PW001343); phospholipid biosynthesis CL(16:0/17:0cycw7c/16:1(9Z)/16:1(9Z)) (PW001344); phospholipid biosynthesis CL(16:0/17:0cycw7c/16:1(9Z)/17:0cycw7c) (PW001345); phospholipid biosynthesis CL(16:0/17:0cycw7c/17:0cycw7c/14:0) (PW001346); phospholipid biosynthesis CL(16:0/17:0cycw7c/17:0cycw7c/16:1(9Z)) (PW001347); phospholipid biosynthesis CL(16:0/17:0cycw7c/17:0cycw7c/17:0cycw7c) (PW001351); phospholipid biosynthesis CL(16:0/17:0cycw7c/17:0cycw7c/18:1(9Z)) (PW001348); phospholipid biosynthesis CL(16:0/17:0cycw7c/17:0cycw7c/19:0cycv8c) (PW001349); phospholipid biosynthesis CL(16:0/17:0cycw7c/18:1(9Z)/17:0cycw7c) (PW001350); phospholipid biosynthesis CL(16:0/17:0cycw7c/18:1(9Z)/18:1(9Z)) (PW001352); phospholipid biosynthesis CL(16:0/17:0cycw7c/19:0cycv8c/17:0cycw7c) (PW001353); phospholipid biosynthesis CL(16:0/17:0cycw7c/19:0cycv8c/19:0cycv8c) (PW001354); phospholipid biosynthesis CL(16:0/18:1(9Z)/14:0/14:0) (PW001355); phospholipid biosynthesis CL(16:0/18:1(9Z)/14:0/16:0) (PW001356); phospholipid biosynthesis CL(16:0/18:1(9Z)/14:0/18:1(9Z)) (PW001357); phospholipid biosynthesis CL(16:0/18:1(9Z)/16:0/14:0) (PW001358); phospholipid biosynthesis CL(16:0/18:1(9Z)/16:0/17:0cycw7c) (PW001359); phospholipid biosynthesis CL(16:0/18:1(9Z)/16:0/18:1(9Z)) (PW001360); phospholipid biosynthesis CL(16:0/18:1(9Z)/16:0/19:0cycv8c) (PW001361); phospholipid biosynthesis CL(16:0/18:1(9Z)/16:1(9Z)/16:1(9Z)) (PW001362); phospholipid biosynthesis CL(16:0/18:1(9Z)/16:1(9Z)/18:1(9Z)) (PW001363); phospholipid biosynthesis CL(16:0/18:1(9Z)/17:0cycw7c/16:0) (PW001364); phospholipid biosynthesis CL(16:0/18:1(9Z)/17:0cycw7c/17:0cycw7c) (PW001365); phospholipid biosynthesis CL(16:0/18:1(9Z)/17:0cycw7c/18:1(9Z)) (PW001366); phospholipid biosynthesis CL(16:0/18:1(9Z)/18:1(9Z)/14:0) (PW001367); phospholipid biosynthesis CL(16:0/18:1(9Z)/18:1(9Z)/16:0) (PW001368); phospholipid biosynthesis CL(16:0/18:1(9Z)/18:1(9Z)/16:1(9Z)) (PW001369); phospholipid biosynthesis CL(16:0/18:1(9Z)/18:1(9Z)/17:0cycw7c) (PW001370); phospholipid biosynthesis CL(16:0/18:1(9Z)/18:1(9Z)/18:1(9Z)) (PW001371); phospholipid biosynthesis CL(16:0/18:1(9Z)/18:1(9Z)/19:0cycv8c) (PW001378); phospholipid biosynthesis CL(16:0/18:1(9Z)/19:0cycv8c/16:0) (PW001379); phospholipid biosynthesis CL(16:0/18:1(9Z)/19:0cycv8c/18:1(9Z)) (PW001380); phospholipid biosynthesis CL(16:0/18:1(9Z)/19:0cycv8c/19:0cycv8c) (PW001381); phospholipid biosynthesis CL(16:0/19:0cycv8c/14:0/14:0) (PW001382); phospholipid biosynthesis CL(16:0/19:0cycv8c/14:0/16:0) (PW001389); phospholipid biosynthesis CL(16:0/19:0cycv8c/14:0/19:0cycv8c) (PW001390); phospholipid biosynthesis CL(16:0/19:0cycv8c/16:0/14:0) (PW001391); phospholipid biosynthesis CL(16:0/19:0cycv8c/16:0/17:0cycw7c) (PW001392); phospholipid biosynthesis CL(16:0/19:0cycv8c/16:1(9Z)/16:1(9Z)) (PW001393); phospholipid biosynthesis CL(16:0/19:0cycv8c/17:0cycw7c/16:0) (PW001399); phospholipid biosynthesis CL(16:0/19:0cycv8c/17:0cycw7c/17:0cycw7c) (PW001400); phospholipid biosynthesis CL(16:0/19:0cycv8c/17:0cycw7c/19:0cycv8c) (PW001401); phospholipid biosynthesis CL(16:0/19:0cycv8c/18:1(9Z)/18:1(9Z)) (PW001402); phospholipid biosynthesis CL(16:0/19:0cycv8c/18:1(9Z)/19:0cycv8c) (PW001409); phospholipid biosynthesis CL(16:0/19:0cycv8c/19:0cycv8c/14:0) (PW001410); phospholipid biosynthesis CL(16:0/19:0cycv8c/19:0cycv8c/17:0cycw7c) (PW001412); phospholipid biosynthesis CL(16:0/19:0cycv8c/19:0cycv8c/18:1(9Z)) (PW001413); phospholipid biosynthesis CL(16:1(9Z)/14:0/14:0/16:1(9Z)) (PW001416); phospholipid biosynthesis CL(16:1(9Z)/14:0/14:0/18:1(9Z)) (PW001417); phospholipid biosynthesis CL(16:1(9Z)/14:0/14:0/19:0cycv8c) (PW001418); phospholipid biosynthesis CL(16:1(9Z)/14:0/16:1(9Z)/14:0) (PW001419); phospholipid biosynthesis CL(16:1(9Z)/14:0/17:0cycw7c/17:0cycw7c) (PW001421); phospholipid biosynthesis CL(16:1(9Z)/14:0/18:1(9Z)/14:0) (PW001425); phospholipid biosynthesis CL(16:1(9Z)/14:0/18:1(9Z)/18:1(9Z)) (PW001427); phospholipid biosynthesis CL(16:1(9Z)/14:0/19:0cycv8c/14:0) (PW001429); phospholipid biosynthesis CL(16:1(9Z)/14:0/19:0cycv8c/19:0cycv8c) (PW001430); phospholipid biosynthesis CL(16:1(9Z)/15:0cyclo/14:0/15:0cyclo) (PW001431); phospholipid biosynthesis CL(16:1(9Z)/15:0cyclo/14:0/16:1(9Z)) (PW001437); phospholipid biosynthesis CL(16:1(9Z)/15:0cyclo/15:0cyclo/14:0) ) (PW001724); phospholipid biosynthesis CL(16:1(9Z)/15:0cyclo/15:0cyclo/17:0cycw7c) (PW001440); phospholipid biosynthesis CL(16:1(9Z)/15:0cyclo/15:0cyclo/18:1(9Z)) (PW001441); phospholipid biosynthesis CL(16:1(9Z)/15:0cyclo/15:0cyclo/19:0cycv8c) (PW001442); phospholipid biosynthesis CL(16:1(9Z)/15:0cyclo/16:0/16:1(9Z)) (PW001449); phospholipid biosynthesis CL(16:1(9Z)/15:0cyclo/16:1(9Z)/14:0) (PW001450); phospholipid biosynthesis CL(16:1(9Z)/15:0cyclo/16:1(9Z)/15:0cyclo) (PW001451); phospholipid biosynthesis CL(16:1(9Z)/15:0cyclo/16:1(9Z)/16:0) (PW001452); phospholipid biosynthesis CL(16:1(9Z)/15:0cyclo/16:1(9Z)/16:1(9Z)) (PW001453); phospholipid biosynthesis CL(16:1(9Z)/15:0cyclo/16:1(9Z)/18:1(9Z)) (PW001455); phospholipid biosynthesis CL(16:1(9Z)/15:0cyclo/16:1(9Z)/19:0cycv8c) (PW001456); phospholipid biosynthesis CL(16:1(9Z)/15:0cyclo/17:0cycw7c/15:0cyclo) (PW001457); phospholipid biosynthesis CL(16:1(9Z)/15:0cyclo/17:0cycw7c/16:1(9Z)) (PW001458); phospholipid biosynthesis CL(16:1(9Z)/15:0cyclo/17:0cycw7c/17:0cycw7c) (PW001459); phospholipid biosynthesis CL(16:1(9Z)/15:0cyclo/18:1(9Z)/15:0cyclo) (PW001460); phospholipid biosynthesis CL(16:1(9Z)/15:0cyclo/18:1(9Z)/16:1(9Z)) (PW001461); phospholipid biosynthesis CL(16:1(9Z)/15:0cyclo/18:1(9Z)/18:1(9Z)) (PW001462); phospholipid biosynthesis CL(16:1(9Z)/15:0cyclo/19:0cycv8c/15:0cyclo) (PW001463); phospholipid biosynthesis CL(16:1(9Z)/15:0cyclo/19:0cycv8c/16:1(9Z)) (PW001468); phospholipid biosynthesis CL(16:1(9Z)/15:0cyclo/19:0cycv8c/19:0cycv8c) (PW001469); phospholipid biosynthesis CL(16:1(9Z)/16:0/14:0/14:0) (PW001470); phospholipid biosynthesis CL(16:1(9Z)/16:0/14:0/16:0) (PW001471); phospholipid biosynthesis CL(16:1(9Z)/16:0/14:0/16:1(9Z)) (PW001472); phospholipid biosynthesis CL(16:1(9Z)/16:0/16:0/14:0) (PW001477); phospholipid biosynthesis CL(16:1(9Z)/16:0/16:0/17:0cycw7c) (PW001478); phospholipid biosynthesis CL(16:1(9Z)/16:0/16:0/18:1(9Z)) (PW001479); phospholipid biosynthesis CL(16:1(9Z)/16:0/16:0/19:0cycv8c) (PW001480); phospholipid biosynthesis CL(16:1(9Z)/16:0/16:1(9Z)/14:0) (PW001481); phospholipid biosynthesis CL(16:1(9Z)/16:0/16:1(9Z)/16:0) (PW001486); phospholipid biosynthesis CL(16:1(9Z)/16:0/16:1(9Z)/16:1(9Z)) (PW001487); phospholipid biosynthesis CL(16:1(9Z)/16:0/16:1(9Z)/17:0cycw7c) (PW001488); phospholipid biosynthesis CL(16:1(9Z)/16:0/16:1(9Z)/18:1(9Z)) (PW001489); phospholipid biosynthesis CL(16:1(9Z)/16:0/16:1(9Z)/19:0cycv8c) (PW001490); phospholipid biosynthesis CL(16:1(9Z)/16:0/17:0cycw7c/16:0) (PW001491); phospholipid biosynthesis CL(16:1(9Z)/16:0/17:0cycw7c/16:1(9Z)) (PW001496); phospholipid biosynthesis CL(16:1(9Z)/16:0/17:0cycw7c/17:0cycw7c) (PW001497); phospholipid biosynthesis CL(16:1(9Z)/16:0/18:1(9Z)/16:0) (PW001501); phospholipid biosynthesis CL(16:1(9Z)/16:0/18:1(9Z)/16:1(9Z)) (PW001503); phospholipid biosynthesis CL(16:1(9Z)/16:0/18:1(9Z)/18:1(9Z)) (PW001504); phospholipid biosynthesis CL(16:1(9Z)/16:0/19:0cycv8c/16:0) (PW001505); phospholipid biosynthesis CL(16:1(9Z)/16:0/19:0cycv8c/16:1(9Z)) (PW001508); phospholipid biosynthesis CL(16:1(9Z)/16:1(9Z)/14:0/14:0) (PW001510); phospholipid biosynthesis CL(16:1(9Z)/16:1(9Z)/14:0/15:0cyclo) (PW001511); phospholipid biosynthesis CL(16:1(9Z)/16:1(9Z)/14:0/16:0) (PW001512); phospholipid biosynthesis CL(16:1(9Z)/16:1(9Z)/14:0/16:1(9Z)) (PW001513); phospholipid biosynthesis CL(16:1(9Z)/16:1(9Z)/14:0/17:0cycw7c) (PW001520); phospholipid biosynthesis CL(16:1(9Z)/16:1(9Z)/14:0/18:1(9Z)) (PW001521); phospholipid biosynthesis CL(16:1(9Z)/16:1(9Z)/14:0/19:0cycv8c) (PW001522); phospholipid biosynthesis CL(16:1(9Z)/16:1(9Z)/16:1(9Z)/14:0) (PW001523); phospholipid biosynthesis CL(16:1(9Z)/16:1(9Z)/16:1(9Z)/17:0cycw7c) (PW001524); phospholipid biosynthesis CL(16:1(9Z)/16:1(9Z)/16:1(9Z)/18:1(9Z)) (PW001525); phospholipid biosynthesis CL(16:1(9Z)/16:1(9Z)/16:1(9Z)/19:0cycv8c) (PW001526); phospholipid biosynthesis CL(16:1(9Z)/16:1(9Z)/17:0cycw7c/14:0) (PW001535); phospholipid biosynthesis CL(16:1(9Z)/16:1(9Z)/17:0cycw7c/15:0cyclo) (PW001536); phospholipid biosynthesis CL(16:1(9Z)/16:1(9Z)/17:0cycw7c/16:0) (PW001537); phospholipid biosynthesis CL(16:1(9Z)/16:1(9Z)/17:0cycw7c/16:1(9Z)) (PW001538); phospholipid biosynthesis CL(16:1(9Z)/16:1(9Z)/17:0cycw7c/17:0cycw7c) (PW001539); phospholipid biosynthesis CL(16:1(9Z)/16:1(9Z)/17:0cycw7c/18:1(9Z)) (PW001542); phospholipid biosynthesis CL(16:1(9Z)/16:1(9Z)/17:0cycw7c/19:0cycv8c) (PW001543); phospholipid biosynthesis CL(16:1(9Z)/16:1(9Z)/18:1(9Z)/14:0) (PW001544); phospholipid biosynthesis CL(16:1(9Z)/16:1(9Z)/18:1(9Z)/15:0cyclo) (PW001545); phospholipid biosynthesis CL(16:1(9Z)/16:1(9Z)/18:1(9Z)/16:0) (PW001546); phospholipid biosynthesis CL(16:1(9Z)/16:1(9Z)/18:1(9Z)/16:1(9Z)) (PW001547); phospholipid biosynthesis CL(16:1(9Z)/16:1(9Z)/18:1(9Z)/17:0cycw7c) (PW001548); phospholipid biosynthesis CL(16:1(9Z)/16:1(9Z)/18:1(9Z)/18:1(9Z)) (PW001549); phospholipid biosynthesis CL(16:1(9Z)/16:1(9Z)/18:1(9Z)/19:0cycv8c) (PW001550); phospholipid biosynthesis CL(16:1(9Z)/16:1(9Z)/19:0cycv8c/14:0) (PW001551); phospholipid biosynthesis CL(16:1(9Z)/16:1(9Z)/19:0cycv8c/15:0cyclo) (PW001552); phospholipid biosynthesis CL(16:1(9Z)/16:1(9Z)/19:0cycv8c/16:0) (PW001553); phospholipid biosynthesis CL(16:1(9Z)/16:1(9Z)/19:0cycv8c/16:1(9Z)) (PW001554); phospholipid biosynthesis CL(16:1(9Z)/16:1(9Z)/19:0cycv8c/17:0cycw7c) (PW001555); phospholipid biosynthesis CL(16:1(9Z)/16:1(9Z)/19:0cycv8c/18:1(9Z)) (PW001556); phospholipid biosynthesis CL(16:1(9Z)/16:1(9Z)/19:0cycv8c/19:0cycv8c) (PW001557); phospholipid biosynthesis CL(16:1(9Z)/17:0cycw7c/14:0/16:1(9Z)) (PW001558); phospholipid biosynthesis CL(16:1(9Z)/17:0cycw7c/14:0/17:0cycw7c) (PW001559); phospholipid biosynthesis CL(16:1(9Z)/17:0cycw7c/16:1(9Z)/14:0) (PW001560); phospholipid biosynthesis CL(16:1(9Z)/17:0cycw7c/16:1(9Z)/17:0cycw7c) (PW001561); phospholipid biosynthesis CL(16:1(9Z)/17:0cycw7c/17:0cycw7c/14:0) (PW001562); phospholipid biosynthesis CL(16:1(9Z)/17:0cycw7c/17:0cycw7c/16:1(9Z)) (PW001563); phospholipid biosynthesis CL(16:1(9Z)/17:0cycw7c/17:0cycw7c/17:0cycw7c) (PW001564); phospholipid biosynthesis CL(16:1(9Z)/17:0cycw7c/17:0cycw7c/18:1(9Z)) (PW001565); phospholipid biosynthesis CL(16:1(9Z)/17:0cycw7c/17:0cycw7c/19:0cycv8c) (PW001566); phospholipid biosynthesis CL(16:1(9Z)/17:0cycw7c/18:1(9Z)/17:0cycw7c) (PW001567); phospholipid biosynthesis CL(16:1(9Z)/17:0cycw7c/18:1(9Z)/18:1(9Z)) (PW001568); phospholipid biosynthesis CL(16:1(9Z)/17:0cycw7c/19:0cycv8c/17:0cycw7c) (PW001569); phospholipid biosynthesis CL(16:1(9Z)/17:0cycw7c/19:0cycv8c/19:0cycv8c) (PW001570); phospholipid biosynthesis CL(16:1(9Z)/18:1(9Z)/14:0/14:0) (PW001571); phospholipid biosynthesis CL(16:1(9Z)/18:1(9Z)/14:0/16:1(9Z)) (PW001572); phospholipid biosynthesis CL(16:1(9Z)/18:1(9Z)/14:0/18:1(9Z)) (PW001573); phospholipid biosynthesis CL(16:1(9Z)/18:1(9Z)/16:1(9Z)/14:0) (PW001574); phospholipid biosynthesis CL(16:1(9Z)/18:1(9Z)/16:1(9Z)/17:0cycw7c) (PW001575); phospholipid biosynthesis CL(16:1(9Z)/18:1(9Z)/16:1(9Z)/18:1(9Z)) (PW001576); phospholipid biosynthesis CL(16:1(9Z)/18:1(9Z)/16:1(9Z)/19:0cycv8c) (PW001589); phospholipid biosynthesis CL(16:1(9Z)/18:1(9Z)/17:0cycw7c/16:1(9Z)) (PW001590); phospholipid biosynthesis CL(16:1(9Z)/18:1(9Z)/17:0cycw7c/17:0cycw7c) (PW001591); phospholipid biosynthesis CL(16:1(9Z)/18:1(9Z)/17:0cycw7c/18:1(9Z)) (PW001592); phospholipid biosynthesis CL(16:1(9Z)/18:1(9Z)/18:1(9Z)/14:0) (PW001593); phospholipid biosynthesis CL(16:1(9Z)/18:1(9Z)/18:1(9Z)/16:1(9Z)) (PW001602); phospholipid biosynthesis CL(16:1(9Z)/18:1(9Z)/18:1(9Z)/17:0cycw7c) (PW001603); phospholipid biosynthesis CL(16:1(9Z)/18:1(9Z)/18:1(9Z)/18:1(9Z)) (PW001604); phospholipid biosynthesis CL(16:1(9Z)/18:1(9Z)/18:1(9Z)/19:0cycv8c) (PW001605); phospholipid biosynthesis CL(16:1(9Z)/18:1(9Z)/19:0cycv8c/16:1(9Z)) (PW001606); phospholipid biosynthesis CL(16:1(9Z)/18:1(9Z)/19:0cycv8c/18:1(9Z)) (PW001611); phospholipid biosynthesis CL(16:1(9Z)/18:1(9Z)/19:0cycv8c/19:0cycv8c) (PW001614); phospholipid biosynthesis CL(16:1(9Z)/19:0cycv8c/14:0/14:0) (PW001615); phospholipid biosynthesis CL(16:1(9Z)/19:0cycv8c/14:0/16:1(9Z)) (PW001616); phospholipid biosynthesis CL(16:1(9Z)/19:0cycv8c/14:0/19:0cycv8c) (PW001617); phospholipid biosynthesis CL(16:1(9Z)/19:0cycv8c/16:1(9Z)/14:0) (PW001624); phospholipid biosynthesis CL(16:1(9Z)/19:0cycv8c/16:1(9Z)/17:0cycw7c) (PW001625); phospholipid biosynthesis CL(16:1(9Z)/19:0cycv8c/16:1(9Z)/19:0cycv8c) (PW001626); phospholipid biosynthesis CL(16:1(9Z)/19:0cycv8c/17:0cycw7c/16:1(9Z)) (PW001627); phospholipid biosynthesis CL(16:1(9Z)/19:0cycv8c/17:0cycw7c/17:0cycw7c) (PW001628); phospholipid biosynthesis CL(16:1(9Z)/19:0cycv8c/17:0cycw7c/19:0cycv8c) (PW001631); phospholipid biosynthesis CL(16:1(9Z)/19:0cycv8c/18:1(9Z)/18:1(9Z)) (PW001636); phospholipid biosynthesis CL(16:1(9Z)/19:0cycv8c/18:1(9Z)/19:0cycv8c) (PW001637); phospholipid biosynthesis CL(16:1(9Z)/19:0cycv8c/19:0cycv8c/14:0) (PW001639); phospholipid biosynthesis CL(16:1(9Z)/19:0cycv8c/19:0cycv8c/16:1(9Z)) (PW001641); phospholipid biosynthesis CL(16:1(9Z)/19:0cycv8c/19:0cycv8c/17:0cycw7c) (PW001642); phospholipid biosynthesis CL(16:1(9Z)/19:0cycv8c/19:0cycv8c/18:1(9Z)) (PW001643)

Protein: CDP-diacylglycerol--serine O-phosphatidyltransferase (pssA, b2585, UniProt P23830); also called Phosphatidylserine synthase (part 3 of 3)